5-(N-benzyl-N-methylaminomethyl)-1--(2,6-difluorobenzyl)-6-(4-(3-methoxyureido)phenyl)-3-phenylthieno(2,3-d)pyrimidine-2,4(1H,3H)-dione
Homo sapiens, Comparative Toxicogenomics Database, MeSH C470760

Interactions in context:
- 5-(N-benzyl-N-methylaminomethyl)-1--(2,6-difluorobenzyl)-6-(4-(3-methoxyureido)phenyl)-3-phenylthieno(2,3-d)pyrimidine-2,4(1H,3H)-dione binds to and results in decreased activity of GNRHR protein (PMID 21657270)
